erythro-tetrahydrobiopterin biosynthesis II

Source: MetaCyc pathway diagram

Identifier: PWY-5664

Processes:
1. GTP + H2O => H+ + 7,8-dihydroneopterin 3'-triphosphate + formate
   catalysed by: GTP cyclohydrolase I (inhibited by GTP); GTP cyclohydrolase I; FolE (needs or is activated by Zn2+, K+) (inhibited by (6R)-tetrahydrobiopterin, phosphate, ATP, dTTP, ADP, guanosine tetraphosphate, GDP, UTP, dGTP); GTP cyclohydrolase I (inhibited by Mn2+, Ca2+, Mg2+); MtrA
2. 7,8-dihydroneopterin 3'-triphosphate => triphosphate + (6R)-6-pyruvoyl-5,6,7,8-tetrahydropterin + H+
   catalysed by: 6-pyruvoyl-tetrahydropterin synthase; 6-pyruvoyl tetrahydrobiopterin synthase (needs or is activated by Mg2+, Zn2+); 0628000
3. NADP+ + (6R)-L-erythro-5,6,7,8-tetrahydrobiopterin => NADPH + H+ + (6R)-6-lactoyl-5,6,7,8-tetrahydropterin
   catalysed by: sepiapterin reductase
4. NADP+ + (6R)-6-lactoyl-5,6,7,8-tetrahydropterin => H+ + (6R)-6-pyruvoyl-5,6,7,8-tetrahydropterin + NADPH
   catalysed by: 6-pyruvoyltetrahydropterin 2'-reductase
